EC 1.18.1.2: ferredoxin-NADP+ reductase (BRENDA) (part 4 of 18)
Reaction: 2 reduced ferredoxin + NADP+ + H+ = 2 oxidized ferredoxin + NADPH

Substrates and products (continued):
- the enzyme does not perform NADH-dependent benzyl viologen reduction; Pyrococcus furiosus, Pyrococcus furiosus COM1 [Nguyen 2017]
- the enzyme is asscoiated to phycobilin pigments; Anabaena sp. [Medina 2004]
- the structure of NfnAB reveals an electron transfer route including the a-FAD, the [2Fe-2S] cluster of NfnA and the b-FAD, and the two [4Fe-4S] clusters of NfnB. Ferredoxin is presumably docked onto NfnB close to the [4Fe-4S] cluster distal to b-FAD. NAD(H) binds to a-FAD and NADP(H) consequently to b-FAD, which is positioned in the center of the NfnAB complex and the site of electron bifurcation. Arg187 is hydrogen-bonded to N5 and O4 of the bifurcating b-FAD and might play a key role in adjusting a low redox potential of the FADH*/FAD pair required for ferredoxin reduction. Proposed mechanism of FAD-coupled electron bifurcation by NfnAB, overview. NADH-dependent NADP+ reduction with reduced ferredoxin with a regenerating system composed of Fdox, ferredoxin-dependent [FeFe]-hydrogenase, and 100% H2 as a gas phase. The apparent Km value of NADPH is lower than that of NADH, and that of NADP+ is lower than that of NAD+. Notably, the NADP+-dependent reduction of NAD+ with Fdred is not feasible; Thermotoga maritima [Demmer 2015]
- truncated enzyme has no capacity to catalyze the ferredoxin-dependent reaction; Spinacia oleracea [Gadda 1990]
- + NADPH + H+ -> ? + NADP+; Plasmodium falciparum [Nemeikaite-Ceniene 2020]
- 1,4-benzoquinone + NADP+ -> ? + NADPH + H+ (single electron reduction potential 0.09 V); Anabaena sp., Anabaena sp. PCC7119 [Anusevicius 2005]
- 1,4-dioxo-2-(trifluoromethyl)-1lambda5,4lambda5-quinoxaline + NADPH + H+ -> ? + NADP+; Plasmodium falciparum [Nemeikaite-Ceniene 2020]
- 1,4-dioxo-7-(trifluoromethoxy)-1lambda5,2,4lambda5-benzotriazin-3-amine + NADPH + H+ -> ? + NADP+; Plasmodium falciparum [Nemeikaite-Ceniene 2020]
- 1,4-naphthoquinone + NADP+ -> ? + NADPH + H+ (single electron reduction potential -0.15 V); Anabaena sp., Anabaena sp. PCC7119 [Anusevicius 2005]
- 1,8-dihydroxy-9,10-anthraquinone + NADP+ -> ? + NADPH + H+ (single electron reduction potential -0.325 V); Anabaena sp., Anabaena sp. PCC7119 [Anusevicius 2005]
- 1-oxo-1lambda5,2,4-benzotriazine + NADPH + H+ -> ? + NADP+; Plasmodium falciparum [Nemeikaite-Ceniene 2020]
- 2 ferricyanide + NAD(P)H -> 2 ferrocyanide + NAD(P)+ + H+ (diaphorase activity); Spinacia oleracea [Aliverti 2004]
- 2 ferricyanide + NAD(P)H -> 2 ferrocyanide + NAD(P)+ + H+ (high diaphorase activity); Mycobacterium tuberculosis [Fischer 2002]
- 2 ferricyanide + NADH -> 2 ferrocyanide + NAD+ + H+; Plasmodium falciparum [Milani 2007]
- 2 ferricyanide + NADPH -> 2 ferrocyanide + NADP+ + H+; Plasmodium falciparum, Synechocystis sp., Rhodobacter capsulatus [Milani 2007, Sato 2011, Bortolotti 2014]
- 2 ferricyanide + NADPH -> 2 ferrocyanide + NADP+ + H+ (best substrate); Escherichia coli [Takeda 2010]
- 2 ferricyanide + NADPH -> 2 ferrocyanide + NADP+ + H+ (diaphorase reaction); Escherichia coli, Spinacia oleracea [Carrillo 2003]
- 2 ferricyanide + NADPH -> 2 ferrocyanide + NADP+ + H+ (i.e. K3Fe(CN)6, diaphorase activity); Spinacia oleracea [Grzyb 2004]
- 2 ferricyanide + NADPH => 2 ferrocyanide + NADP+ + H+ (diaphorase reaction); Anabaena sp. [Carrillo 2003]
- 2 ferricytochrome c2 + NADPH -> 2 ferrocytochrome c2 + NADP+ + H+; Synechocystis sp., Triticum aestivum, Escherichia coli, Pisum sativum [Sato 2011, Bowsher 2011, Musumeci 2011]
- 2 ferrocytochrome c + NAD+ + H+ -> 2 ferricytochrome c + NADH (NADH, poor substrate); Escherichia coli, Pisum sativum [Musumeci 2011]
- 2 oxidized Fdx2 + NADPH + H+ -> 2 reduced Fdx2 + NADP+ (Fdx2 i.e. Chlamydomonas reinhardtii plant-type isoform ferredoxin 2); Chlamydomonas reinhardtii [Terauchi 2009]
- 2 oxidized ferredoxin + NADH + H+ -> 2 reduced ferredoxin + NAD+ (NADH, poor substrate); Escherichia coli, Pisum sativum [Musumeci 2011]
- 2 oxidized ferredoxin + NADPH + H+ -> 2 reduced ferredoxin + NADP+; Chlamydomonas reinhardtii [Terauchi 2009]
- 2 oxidized ferredoxin + NADPH + H+ -> 2 reduced ferredoxin + NADP+ (source of ferredoxin: Pisum sativum); Escherichia coli, Pisum sativum [Musumeci 2011]
- 2 oxidized ferredoxin + NADPH <=> 2 reduced ferredoxin + NADP+ + H+; Brucella ovis, Brucella ovis ATCC 25840 [Perez-Amigot 2019]
- 2 oxidized ferredoxin + NADPH <=> 2 reduced ferredoxin + NADP+ + H+ (complete reversibility of the reaction); Thermotoga maritima [Demmer 2015]
- 2 reduced ferredoxin + NAD+ -> 2 oxidized ferredoxin + NADH + H+ (NAD+ is a poor substrate); Xanthomonas axonopodis [Tondo 2011]
- 2 reduced ferredoxin + NADP+ -> 2 oxidized ferredoxin + NADPH + H+ (source of ferredoxin: Leptospira LB107); Leptospira interrogans, Leptospira interrogans 56601 [Catalano-Dupuy 2011]
- 2 reduced ferredoxin + NADP+ <=> 2 oxidized ferredoxin + NADPH + H+ (FNR C-terminal domain harbors the NADP+ binding site); Triticum aestivum, Arabidopsis thaliana, Zea mays [Mulo 2010]
- 2 reduced ferredoxin + NADP+ <=> 2 oxidized ferredoxin + NADPH + H+ (cyt c-coupled assay, electron transfer system, overview); Cryptosporidium parvum, Cryptosporidium parvum IOWA-1 [Lei 2010]
- 2 reduced ferredoxin + NADP+ <=> 2 oxidized ferredoxin + NADPH + H+ (high specificity for NADPH, the activity with NADH is hardly observed without the addition of an external flavin); Sulfurisphaera tokodaii, Sulfurisphaera tokodaii 7 [Yan 2014]
- 2 reduced ferredoxin + NADP+ <=> 2 oxidized ferredoxin + NADPH + H+ (two transient charge-transfer complexes occur prior and upon hydride transfer in the reversible reaction, spectral properties and activities of wild-type and mutant enzymes, overview. Need for an adequate initial interaction between the 2'P-AMP portion of NADP+/H and FNR that provides subsequent conformational changes leading to charge-transfer complex formation); Anabaena sp. [Peregrina 2010]
- 2 reduced ferredoxin + NADP+ <=> 2 oxidized ferredoxin + NADPH + H+ (with K3[Fe(CN)6] as electron acceptor in the enzyme assay. Ferredoxin is a low-redox-potential iron-sulfur protein. BsFNR features two distinct binding domains for FAD and NADPH, the deduced mode of NADP+ binding to the BsFNR molecule is nonproductive in that the nicotinamide and isoalloxazine rings are over 15A A apart, binding structures, overview); Bacillus subtilis [Komori 2010b]
- 2 reduced ferricyanide + NADP+ <=> 2 oxidized ferricyanide + NADPH; Triticum aestivum, Spinacia oleracea [Grzyb 2011]
- 2,3-dichloro-1,4-naphthoquinone + NADP+ -> ? + NADPH + H+ (single electron reduction potential -0.035 V); Anabaena sp., Anabaena sp. PCC7119 [Anusevicius 2005]
- 2,3-diglutathionyl-1,4-naphthoquinone + NADP+ -> ? + NADPH + H+ (single electron reduction potential -0.15 V); Anabaena sp., Anabaena sp. PCC7119 [Anusevicius 2005]
- 2,5-dimethyl-1,4-benzoquinone + NADP+ -> ? + NADPH + H+ (single electron reduction potential -0.07 V); Anabaena sp. [Anusevicius 2005]
- 2,6-dichlorophenolindophenol + NADPH + H+ <=> reduced 2,6-dichlorophenolindophenol + NADP+; Mycobacterium tuberculosis, Chlamydomonas reinhardtii [Fischer 2002, Decottignies 2003]
- 2,6-dichlorophenolindophenol + NADPH -> reduced 2,6-dichlorophenolindophenol + NADP+; Rhodobacter capsulatus [Bortolotti 2014]
- 2-(p-iodophenyl)-3-(p-nitrophenyl)-5-phenyltetrazolium chloride + NADPH -> ?; Plasmodium falciparum [Milani 2007]
- 2-(p-iodophenyl)-3-(p-nitrophenyl)-5-phenyltetrazolium chloride + NADPH -> ? + NADP+; Plasmodium falciparum [Milani 2007]
- 2-hydroxy-1,4-naphthoquinone + NADP+ -> ? + NADPH + H+ (single electron reduction potential -0.41 V); Anabaena sp. [Anusevicius 2005]
- 2-methyl-1,4-benzoquinone + NADP+ -> ? + NADPH + H+ (single electron reduction potential 0.01 V); Anabaena sp. [Anusevicius 2005]
- 2-methyl-1,4-naphthoquinone + NADP+ -> ? + NADPH + H+ (single electron reduction potential -0.20 V); Anabaena sp. [Anusevicius 2005]
- 2-methyl-3-glutathionyl-1,4-naphthoquinone + NADP+ -> ? + NADPH + H+ (single electron reduction potential -0.16 V); Anabaena sp. [Anusevicius 2005]
- 2-methyl-3-hydroxy-1,4-naphthoquinone + NADP+ -> ? + NADPH + H+ (single electron reduction potential -0.46 V); Anabaena sp. [Anusevicius 2005]
- 2-methyl-5-hydroxy-1,4-naphthoquinone + NADP+ -> ? + NADPH + H+ (single electron reduction potential -0.16 V); Anabaena sp. [Anusevicius 2005]
- 3-(4,5-dimethylthiazol-2-yl)-2,5-diphenyltetrazolium bromide + NADPH + H+ -> ? + NADP+; Alcanivorax borkumensis, Alcanivorax borkumensis SK2 [Teimoori 2012]
- 3-amino-1,4-dioxo-1lambda5,4lambda5-quinoxaline-2-carbonitrile + NADPH + H+ -> ? + NADP+; Plasmodium falciparum [Nemeikaite-Ceniene 2020]
- 5,8-dihydroxy-1,4-naphthoquinone + NADP+ -> ? + NADPH + H+ (single electron reduction potential -0.11 V); Anabaena sp. [Anusevicius 2005]
- 5-hydroxy-1,4-naphthoquinone + NADP+ -> ? + NADPH + H+ (single electron reduction potential -0.09 V); Anabaena sp. [Anusevicius 2005]
- 9,10-phenanthrenequinone + NADP+ -> ? + NADPH + H+ (single electron reduction potential -0.12 V); Anabaena sp. [Anusevicius 2005]
- aclacinomycin A + NADP+ -> 7-deoxyaklavinone + NADPH (under anaerobic conditions); Spinacia oleracea [Fisher 1985]
- coenzyme binding causes structural rearrangements of the protein backbone; products: (not stated); Anabaena sp. [Tejero 2003]
- cytochrome c + NADPH + H+ -> ? (weakest substrate); Escherichia coli [Takeda 2010]
- daunomycin + NADP+ -> 7-deoxydaunomycinone + NADPH (under anaerobic conditions); Spinacia oleracea [Fisher 1985]
- daunorubicin + NADP+ -> ? + NADPH + H+ (single electron reduction potential -0.34 V); Anabaena sp. [Anusevicius 2005]
- dibromothymoquinone + NADPH -> ? + NADP+ (diaphorase activity, no direct involvement of thiol or amino groups in the reaction); Spinacia oleracea [Grzyb 2003]
- dibromothymoquinone + NADPH -> reduced dibromothymoquinone + NADP+ (FNR has also diaphorase activity); Spinacia oleracea, Triticum aestivum [Grzyb 2008]
- dibromothymoquinone + NADPH -> reduced dibromothymoquinone + NADP+ (diaphorase activity); Spinacia oleracea [Grzyb 2004]
- FAD + NADPH + H+ -> reduced FAD + NADP+; Synechocystis sp. [Sato 2011]
- Fe(III) citrate + NADH -> Fe(II) citrate + NAD+; Pseudomonas putida, Pseudomonas putida KT 2240 [Yeom 2009a]
- Fe(III) citrate + NADPH -> Fe(II) citrate + NADP+; Pseudomonas putida, Pseudomonas putida KT 2240 [Yeom 2009a]
- Fe(III)-deferoxamine + NADPH + H+ -> ?; Escherichia coli [Takeda 2010]
- Fe(III)-diethylenetriamine-N,N,N',N'',N''-pentaacetic acid + NADPH + H+ -> Fe(II) + diethylenetriamine-N,N,N',N'',N''-pentaacetic acid + NADP+ (highest activity); Escherichia coli [Takeda 2010]
- Fe(III)-EDTA + NADH -> reduced Fe(III)-EDTA + NAD+; Pseudomonas putida, Pseudomonas putida KT 2240 [Yeom 2009a]
- Fe(III)-EDTA + NADPH + H+ -> Fe(II) + EDTA + NADP+; Escherichia coli, Synechocystis sp. [Takeda 2010, Sato 2011]
- Fe(III)-EDTA + NADPH -> reduced Fe(III)-EDTA + NADP+; Pseudomonas putida, Pseudomonas putida KT 2240 [Yeom 2009a]
- Fe(III)-ferrichrome + NADPH + H+ -> ?; Escherichia coli [Takeda 2010]
- Fe(III)-nitrilotriacetic acid + NADPH + H+ -> Fe(II) + nitrilotriacetic acid + NADP+; Escherichia coli [Takeda 2010]
- Fe[EDTA]- + NADP+ -> ? + NADPH + H+ (single electron acceptor, single electron reduction potential 0.12 V); Anabaena sp. [Anusevicius 2005]
- ferric citrate + NADPH + H+ -> ?; Escherichia coli [Takeda 2010]
- ferric enterobactin + NADPH + H+ -> ? (lowest activity); Escherichia coli [Takeda 2010]
- ferricyanide + NADP+ -> ? + NADPH + H+ (single electron acceptor, single electron reduction potential 0.41 V); Anabaena sp. [Anusevicius 2005]
- ferricyanide + NADPH <=> ferrocyanide + NADP+ + H+; Chlorobaculum tepidum, Bacillus subtilis, Bacillus subtilis 168 [Seo 2018, Seo 2014]
- ferricytochrome c + NADP+ <=> ferrocytochrome c + NADPH + H+; Triticum aestivum [Bowsher 2011]
- ferrocytochrome c + NADP+ <=> ferricytochrome c + NADPH + H+; Triticum aestivum [Bowsher 2011]
- FMN + NADPH + H+ -> reduced FMN + NADP+; Synechocystis sp. [Sato 2011]
- K3Fe(CN)6 + NAD(P)H -> ?; Plasmodium falciparum [Milani 2007]
- K3Fe(CN)6 + NADPH -> ? + NADP+; Spinacia oleracea [Gozzer 1977]
- menogarol + NADP+ -> 7-deoxynogarol + NADPH (under anaerobic conditions); Spinacia oleracea [Fisher 1985]
- methyl (1,4-dioxo-1lambda5,2,4lambda5-benzotriazin-3-yl)carbamate + NADPH + H+ -> ? + NADP+; Plasmodium falciparum [Nemeikaite-Ceniene 2020]
- methyl viologen + NADPH -> reduced methyl viologen + NADP+ (diaphorase activity); Rhodobacter capsulatus, Rhodobacter capsulatus 37b4 [Bittel 2003]
- methylviologen + NADP+ -> ? + NADPH + H+ (single electron acceptor, single electron reduction potential -0.44 V); Anabaena sp. [Anusevicius 2005]
- N-(1,4-dioxo-1lambda5,2,4lambda5-benzotriazin-3-yl)-1,1,1-trifluoromethanesulfonamide + NADPH + H+ -> ? + NADP+; Plasmodium falciparum [Nemeikaite-Ceniene 2020]
- N-(1,4-dioxo-1lambda5,2,4lambda5-benzotriazin-3-yl)acetamide + NADPH + H+ -> ? + NADP+; Plasmodium falciparum [Nemeikaite-Ceniene 2020]
- N-(1,4-dioxo-1lambda5,2,4lambda5-benzotriazin-3-yl)methanesulfonamide + NADPH + H+ -> ? + NADP+; Plasmodium falciparum [Nemeikaite-Ceniene 2020]
- N-(1-oxo-1lambda5,2,4-benzotriazin-3-yl)acetamide + NADPH + H+ -> ? + NADP+; Plasmodium falciparum [Nemeikaite-Ceniene 2020]
- NAD(P)H + H+ + oxidized 2,6-dichlorophenolindophenol -> NAD(P)+ + reduced 2,6-dichlorophenolindophenol (high diaphorase activity); Mycobacterium tuberculosis [Fischer 2002]
- NAD(P)H + H+ + oxidized 2,6-dichlorophenolindophenol diaphorase activity, cofactor specificity, overview; products: NAD(P)+ + reduced 2,6-dichlorophenolindophenol; Anabaena sp. [Tejero 2003]
- NADH + 2 oxidized [2Fe-2S]-[ferredoxin] -> H+ + NAD+ + 2 reduced [2Fe-2S]-[ferredoxin]; Bacillus subtilis, Bacillus subtilis 168 [Ittarat 2021]
- NADH + 2 oxidized [2Fe-2S]-[rubredoxin] -> H+ + NAD+ + 2 reduced [2Fe-2S]-[rubredoxin]; Bacillus subtilis, Chlorobaculum tepidum, Bacillus subtilis 168, Chlorobaculum tepidum DSM 12025 [Ittarat 2021]
- NADH + FAD -> NAD+ + reduced FAD (assay contains glucose-6-phosphate and glucose-6-phosphate dehydrogenase to recover NADH); Pseudomonas putida, Pseudomonas putida KT 2240 [Yeom 2009a]
- NADH + K3Fe(CN)6 <=> NAD+ + reduced K3Fe(CN)6; Pseudomonas putida, Pseudomonas putida KT 2240 [Yeom 2009b]
- NADPH + 2 oxidized [2Fe-2S]-[rubredoxin] -> H+ + NADP+ + 2 reduced [2Fe-2S]-[rubredoxin]; Bacillus subtilis, Chlorobaculum tepidum, Bacillus subtilis 168, Chlorobaculum tepidum DSM 12025 [Ittarat 2021]
- NADPH + 2-(4-iodophenyl)-3-(4-nitrophenyl)-5-phenyltetrazolium chloride -> NADP+ + reduced 2-(4-iodophenyl)-3-(4-nitrophenyl)-5-phenyltetrazolium chloride; Plasmodium falciparum [Balconi 2009]
- NADPH + acceptor -> NADP+ + reduced acceptor (diaphorase activity, acceptors can be complexed metals or aromatic molecules); Anabaena sp., Anabaena sp. PCC7119 [Ceccarelli 2004]
- NADPH + acceptor -> NADP+ + reduced acceptor (the diaphorase reaction with NADPH and different electron acceptors, such as ferricyanide, complexed transition metals, substituted phenols, nitro derivatives, tetrazolium salts, NAD+, viologens, quinones, and cytochromes, is mostly irreversible, probably due to restrictions of formation of the caged radical pair and/or the covalent (C4alpha)-flavin hydroperoxide intermediates required for efficient oxygen reduction, acceptors enhance the oxidation reaction several fold, e.g. ferredoxin, flavodoxin, viologens, nitro derivatives, and quinones, that can readily engage in oxygen-dependent redox cycling leading to formation of superoxide); Spinacia oleracea, Cyanobacteria [Carrillo 2003]
- NADPH + acceptor -> NADP+ + reduced acceptor (the diaphorase reaction with NADPH and different electron acceptors, such as ferricyanide, complexed transition metals, substituted phenols, nitro derivatives, tetrazolium salts, NAD+, viologens, quinones, and cytochromes, is mostly irreversible, probably due to restrictions of formation of the caged radical pair and/or the covalent (C4alpha)-flavin hydroperoxide intermediates required for efficient oxygen reduction, acceptors enhance the oxidation reaction severalfold, e.g. ferredoxin, flavodoxin, viologens, nitro derivatives, and quinones, that can readily engage in oxygen-dependent redox cycling leading to formation of superoxide); Zea mays, Capsicum annuum [Carrillo 2003]
- NADPH + acceptor -> NADP+ + reduced acceptor (the diaphorase reaction with NADPH and different electron acceptors, such as ferricyanide, complexed transition metals, substituted phenols, nitroderivatives, tetrazolium salts, NAD+, viologens, quinones, and cytochromes, is mostly irreversible, probably due to restrictions of formation of the caged radical pair and/or the covalent (C4alpha)-flavin hydroperoxide intermediates required for efficient oxygen reduction, acceptors enhance the oxidation reaction severalfold, e.g. ferredoxin, flavodoxin, viologens, nitroderivatives, and quinones, that can readily engage in oxygen-dependent redox cycling leading to formation of superoxide); Pisum sativum [Carrillo 2003]
- NADPH + FAD -> NADP+ + reduced FAD (assay contains glucose-6-phosphate and glucose-6-phosphate dehydrogenase to recover NADPH); Pseudomonas putida [Yeom 2009a]
- NADPH + H+ + oxidized 2,6-dichlorophenolindophenol -> NADP+ + reduced 2,6-dichlorophenolindophenol; Arthrospira platensis, Escherichia coli, Pisum sativum, Cyanidium caldarium, Arthrospira platensis IAM M-135, Cyanidium caldarium RK-1 [Masaki 1979, Jarrett 2002, Catalano-Dupuy 2006, Morsy 2008]
- NADPH + H+ + oxidized 2,6-dichlorophenolindophenol -> NADP+ + reduced 2,6-dichlorophenolindophenol (diaphorase activity); Synechococcus sp., Synechococcus elongatus, Chlamydomonas reinhardtii [Gomez-Lojero 2003, Nakajima 2002, Decottignies 2003]
- NADPH + H+ + oxidized 2,6-dichlorophenolindophenol -> NADP+ + reduced 2,6-dichlorophenolindophenol (diaphorase activity, no activity with NADH); Bacillus subtilis [Seo 2004]
- NADPH + H+ + oxidized 2,6-dichlorophenolindophenol <=> NADP+ + reduced 2,6-dichlorophenolindophenol; Anabaena sp., Hydrogenobacter thermophilus, Hydrogenobacter thermophilus TK-6 / IAM 12695 [Peregrina 2009, Ikeda 2009]
- NADPH + H+ + oxidized 2,6-dichlorophenolindophenol <=> NADP+ + reduced 2,6-dichlorophenolindophenol (assay contains glucose-6-phosphate and glucose-6-phosphate dehydrogenase to recover NADPH); Plasmodium falciparum, Pseudomonas putida, Pseudomonas putida KT 2240 [Crobu 2009, Yeom 2009b]
- NADPH + H+ + oxidized 2,6-dichlorophenolindophenol => NADP+ + reduced 2,6-dichlorophenolindophenol (diaphorase reaction); Pseudomonas putida, Pseudomonas putida KT 2240 [Lee 2007b]
- NADPH + K3Fe(CN)6 <=> NADP+ + reduced K3Fe(CN)6; Plasmodium falciparum, Toxoplasma gondii [Balconi 2009, Singh 2009]
- NADPH + K3Fe(CN)6 <=> NADP+ + reduced K3Fe(CN)6 (assay contains glucose-6-phosphate and glucose-6-phosphate dehydrogenase to recover NADPH); Plasmodium falciparum, Pseudomonas putida, Pseudomonas putida KT 2240 [Crobu 2009, Yeom 2009b]
- NADPH + oxidized cytochrome c <=> NADP+ + reduced cytochrome c; Plasmodium falciparum [Balconi 2009]
- NADPH + oxidized ferredoxin -> NADP+ + reduced ferredoxin; Ovis aries, Spinacia oleracea, Anabaena cylindrica, Raphanus sativus, Trichormus variabilis, Sus scrofa, Plasmodium falciparum [Yamazaki 1990, Armstrong 1986, Rowell 1981, Morigasaki 1990, Sancho 1988, Gnanaiah 1986, Balconi 2009]
- NADPH + oxidized ferredoxin <=> NADP+ + reduced ferredoxin; Spinacia oleracea, Desulfobacter postgatei [Shin 1963, Möller-Zinkhan 1988, Shin 1971]
- nogalamycin + NADP+ -> 7-deoxynogalarol + NADPH (under anaerobic conditions); Spinacia oleracea [Fisher 1985]
- oxidized 2,3-bis(2-methoxy-4-nitro-5-sulfophenyl)-2H-tetrazolium-5-carboxanilide + NADPH -> reduced 2,3-bis(2-methoxy-4-nitro-5-sulfophenyl)-2H-tetrazolium-5-carboxanilide + NADP+ + H+; Brassica napus [Tewari 2014]
- oxidized 2,6-dichlorophenolindophenol + NADH + H+ <=> reduced 2,6-dichlorophenolindophenol + NAD+; Mycobacterium tuberculosis [Fischer 2002]
- oxidized 2,6-dichlorophenolindophenol + NADH -> NAD+ + reduced 2,6-dichlorophenolindophenol; Anabaena sp. [Tejero 2003]
- oxidized 2,6-dichlorophenolindophenol + NADH <=> NAD+ + reduced 2,6-dichlorophenolindophenol; Anabaena sp., Pseudomonas putida, Pseudomonas putida KT 2240 [Peregrina 2009, Yeom 2009b]
- oxidized 2,6-dichlorophenolindophenol + NADP+ -> reduced 2,6-dichlorophenolindophenol + NADPH (diaphorase activity); Anabaena sp. [Faro 2002]
- oxidized 2,6-dichlorophenolindophenol + NADPH + H+ -> ?; Escherichia coli [Takeda 2010]
- oxidized 2,6-dichlorophenolindophenol + NADPH + H+ -> reduced 2,6-dichlorophenolindophenol + NADP+; Synechocystis sp. [Sato 2011]
- oxidized 2,6-dichlorophenolindophenol + NADPH + H+ <=> reduced 2,6-dichlorophenolindophenol + NADP+; Arthrospira platensis [Masaki 1979]
- oxidized 2,6-dichlorophenolindophenol + NADPH -> reduced 2,6-dichlorophenolindophenol + NADP+ + H+; Arabidopsis thaliana [Koskela 2018]
- oxidized 2,6-dichlorophenolindophenol + NADPH <=> reduced 2,6-dichlorophenolindophenol + NADP+ + H+; Agarophyton chilense, Xanthomonas citri pv. citri [Vorphal 2017, Martinez-Julvez 2018]
- oxidized ferredoxin + NADH + cytochrome c <=> reduced ferredoxin + NAD+ + reduced cytochrome c; Pseudomonas putida [Yeom 2009b]
- oxidized ferredoxin + NADH + H+ <=> reduced ferredoxin + NAD+; Bacillus subtilis [Seo 2004]

References:
[Shin 1963] Shin, M.; Tagawa, K.; Arnon, D.I. Crystallization of ferredoxin-TPN reductase and its role in the photosynthetic apparatus of chloroplasts (1963), J. Biochem., 338, 84-96.
[Masaki 1979] Masaki, R.; Wada, K.; Matsubara, H. Isolation and characterization of two ferredoxin-NADP+ reductases from Spirulina platensis (1979), J. Biochem., 86, 951-962.
[Yamazaki 1990] Yamazaki, M.; Ichikawa, Y. Crystallization and comparative characterization of reduced nicotinamide adenine dinucleotide phosphate-ferredoxin reductase from sheep adrenocortical mitochondria (1990), Comp. Biochem. Physiol. B, 96, 93-100.
[Möller-Zinkhan 1988] Möller-Zinkhan, D.; Thauer, R.K. Membrane-bound NADPH dehydrogenase- and ferredoxin:NADP oxidoreductase activity involved in electron transport during acetate oxidation to CO2 in Desulfobacter postgatei (1988), Arch. Microbiol., 150, 145-154.
[Armstrong 1986] Armstrong, F.A.; Corbett, S.G. Inhibition of ferredoxin: NADP+ reductase activity by the hexacyanochromate (III) ion (1986), Biochem. Biophys. Res. Commun., 141, 578-583.
[Rowell 1981] Rowell, P.; Diez, J.; Apte, S.K.; Stewart, W.D.P. Molecular heterogeneity of ferredoxin:NADP+ oxidoreductase from the cyanobacterium Anabaena cylindrica (1981), Biochim. Biophys. Acta, 657, 507-516.
[Gozzer 1977] Gozzer, C.; Zanetti, G.; Galliano, M.; Sacchi, G.A.; Minchiotti, L.; Curti, B. Molecular heterogeneity of ferredoxin-NADP+ reductase from spinach leaves (1977), Biochim. Biophys. Acta, 485, 278-290.
[Morigasaki 1990] Morigasaki, S.; Takata, K.; Suzuki, T.; Wada, K. Purification and characterization of a ferredoxin-NADP+ oxidoreductase-like enzyme from radish root tissues (1990), Plant Physiol., 93, 896-901.
[Sancho 1988] Sancho, J.; Peleato, M.L.; Gomez-Moreno, C.; Edmondson, D.E. Purification and properties of ferredoxin-NADP+ oxidoreductase from the nitrogen-fixing cyanobacteria Anabaena variabilis (1988), Arch. Biochem. Biophys., 260, 200-207.
[Gnanaiah 1986] Gnanaiah, W.; Omdahl, J.L. Isolation and characterization of pig kidney mitochondrial ferredoxin:NADP+ oxidoreductase (1986), J. Biol. Chem., 261, 12649-12654.
[Shin 1971] Shin, M. Ferredoxin-NADP reductase from spinach (1971), Methods Enzymol., 23, 440-447.
[Fisher 1985] Fisher, J.; Abdella, B.R.J.; McLane, K.E. Anthracycline antibiotic reduction by spinach ferredoxin-NADP+ reductase and ferredoxin (1985), Biochemistry, 24, 3562-3571.
[Gadda 1990] Gadda, G.; Aliverti, A.; Ronchi, S.; Zanetti, G. Structure-function relationship in spinach ferredoxin-NADP+ reductase as studied by limited proteolysis (1990), J. Biol. Chem., 265, 11955-11959.
[Seo 2004] Seo, D.; Kamino, K.; Inoue, K.; Sakurai, H. Purification and characterization of ferredoxin-NADP+ reductase encoded by Bacillus subtilis yumC (2004), Arch. Microbiol., 182, 80-89.
[Gomez-Lojero 2003] Gomez-Lojero, C.; Perez-Gomez, B.; Shen, G.; Schluchter, W.M.; Bryant, D.A. Interaction of ferredoxin:NADP+ oxidoreductase with phycobilisomes and phycobilisome substructures of the cyanobacterium Synechococcus sp. strain PCC 7002 (2003), Biochemistry, 42, 13800-13811.
[Aliverti 2004] Aliverti, A.; Pandini, V.; Zanetti, G. Domain exchange between isoforms of ferredoxin-NADP+ reductase produces a functional enzyme (2004), Biochim. Biophys. Acta, 1696, 93-101.
[Ceccarelli 2004] Ceccarelli, E.A.; Arakaki, A.K.; Cortez, N.; Carrillo, N. Functional plasticity and catalytic efficiency in plant and bacterial ferredoxin-NADP(H) reductases (2004), Biochim. Biophys. Acta, 1698, 155-165.
[Fischer 2002] Fischer, F.; Raimondi, D.; Aliverti, A.; Zanetti, G. Mycobacterium tuberculosis FprA, a novel bacterial NADPH-ferredoxin reductase (2002), Eur. J. Biochem., 269, 3005-3013.
[Faro 2002] Faro, M.; Frago, S.; Mayoral, T.; Hermoso, J.A.; Sanz-Aparicio, J.; Gomez-Moreno, C.; Medina, M. Probing the role of glutamic acid 139 of Anabaena ferredoxin-NADP+ reductase in the interaction with substrates (2002), Eur. J. Biochem., 269, 4938-4947.
[Carrillo 2003] Carrillo, N.; Ceccarelli, E.A. Open questions in ferredoxin-NADP+ reductase catalytic mechanism (2003), Eur. J. Biochem., 270, 1900-1915.
[Jarrett 2002] Jarrett, J.T.; Wan, J.T. Thermal inactivation of reduced ferredoxin (flavodoxin):NADP+ oxidoreductase from Escherichia coli (2002), FEBS Lett., 529, 237-242.
[Bittel 2003] Bittel, C.; Tabares, L.C.; Armesto, M.; Carrillo, N.; Cortez, N. The oxidant-responsive diaphorase of Rhodobacter capsulatus is a ferredoxin (flavodoxin)-NADP(H) reductase (2003), FEBS Lett., 553, 408-412.
[Tejero 2003] Tejero, J.; Martinez-Julvez, M.; Mayoral, T.; Luquita, A.; Sanz-Aparicio, J.; Hermoso, J.A.; Hurley, J.K.; Tollin, G.; Gomez-Moreno, C.; Medina, M. Involvement of the pyrophosphate and the 2'-phosphate binding regions of ferredoxin-NADP+ reductase in coenzyme specificity (2003), J. Biol. Chem., 278, 49203-49214.
[Grzyb 2004] Grzyb, J.; Waloszek, A.; Latowski, D.; Wieckowski, S. Effect of cadmium on ferredoxin:NADP+ oxidoreductase activity (2004), J. Inorg. Biochem., 98, 1338-1346.
[Medina 2004] Medina, M.; Gomez-Moreno, C. Interaction of ferredoxin-NADP+ reductase with its substrates: optimal interaction for efficient electron transfer (2004), Photosynth. Res., 79, 113-131.
[Grzyb 2003] Grzyb, J.; Bojko, M.; Wieckowski, S. Effects of amino and thiol group reagents on the ferredoxin:NADP+ oxidoreductase catalysed reduction of dibromothymoquinone (2003), Photosynthetica, 41, 627-630.
[Nakajima 2002] Nakajima, M.; Sakamoto, T.; Wada, K. The complete purification and characterization of three forms of ferredoxin-NADP+ oxidoreductase from a thermophilic cyanobacterium Synechococcus elongatus (2002), Plant Cell Physiol., 43, 484-493.
[Decottignies 2003] Decottignies, P.; Flesch, V.; Gerard-Hirne, C.; Le Marechal, P. Role of positively charged residues in Chlamydomonas reinhardtii ferredoxin-NADP+-reductase (2003), Plant Physiol. Biochem., 41, 637-642.
[Anusevicius 2005] Anusevicius, Z.; Miseviciene, L.; Medina, M.; Martinez-Julvez, M.; Gomez-Moreno, C.; Cenas, N. FAD semiquinone stability regulates single- and two-electron reduction of quinones by Anabaena PCC7119 ferredoxin:NADP+ reductase and its Glu301Ala mutant (2005), Arch. Biochem. Biophys., 437, 144-150.
[Catalano-Dupuy 2006] Catalano-Dupuy, D.L.; Orecchia, M.; Rial, D.V.; Ceccarelli, E.A. Reduction of the pea ferredoxin-NADP(H) reductase catalytic efficiency by the structuring of a carboxyl-terminal artificial metal binding site (2006), Biochemistry, 45, 13899-13909.
[Milani 2007] Milani, M.; Balconi, E.; Aliverti, A.; Mastrangelo, E.; Seeber, F.; Bolognesi, M.; Zanetti, G. Ferredoxin-NADP(+) reductase from Plasmodium falciparum undergoes NADP(+)-dependent dimerization and inactivation: functional and crystallographic analysis (2007), J. Mol. Biol., 367, 501-513.
[Lee 2007b] Lee, Y.; Yeom, J.; Kang, Y.S.; Kim, J.; Sung, J.S.; Jeon, C.O.; Park, W. Molecular characterization of fprB (ferredoxin-NADP+ reductase) in Pseudomonas putida KT2440 (2007), J. Microbiol. Biotechnol., 17, 1504-1512.
[Grzyb 2008] Grzyb, J.; Malec, P.; Rumak, I.; Garstka, M.; Strzalka, K. Two isoforms of ferredoxin:NADP(+) oxidoreductase from wheat leaves: purification and initial biochemical characterization (2008), Photosynth. Res., 96, 99-112.
[Peregrina 2009] Peregrina, J.R.; Herguedas, B.; Hermoso, J.A.; Martinez-Julvez, M.; Medina, M. Protein motifs involved in coenzyme interaction and enzymatic efficiency in anabaena ferredoxin-NADP+ reductase (2009), Biochemistry, 48, 3109-3119.
[Crobu 2009] Crobu, D.; Canevari, G.; Milani, M.; Pandini, V.; Vanoni, M.A.; Bolognesi, M.; Zanetti, G.; Aliverti, A. Plasmodium falciparum ferredoxin-NADP+ reductase His286 plays a dual role in NADP(H) binding and catalysis (2009), Biochemistry, 48, 9525-9533.
[Balconi 2009] Balconi, E.; Pennati, A.; Crobu, D.; Pandini, V.; Cerutti, R.; Zanetti, G.; Aliverti, A. The ferredoxin-NADP+ reductase/ferredoxin electron transfer system of Plasmodium falciparum (2009), FEBS J., 276, 3825-3836.
[Ikeda 2009] Ikeda, T.; Nakamura, M.; Arai, H.; Ishii, M.; Igarashi, Y. Ferredoxin-NADP reductase from the thermophilic hydrogen-oxidizing bacterium, Hydrogenobacter thermophilus TK-6 (2009), FEMS Microbiol. Lett., 297, 124-130.
[Yeom 2009a] Yeom, J.; Jeon, C.O.; Madsen, E.L.; Park, W. Ferredoxin-NADP+ reductase from Pseudomonas putida functions as a ferric reductase (2009), J. Bacteriol., 191, 1472-1479.
[Yeom 2009b] Yeom, J.; Jeon, C.O.; Madsen, E.L.; Park, W. In vitro and in vivo interactions of ferredoxin-NADP+ reductases in Pseudomonas putida (2009), J. Biochem., 145, 481-491.
[Singh 2009] Singh, K.; Bhakuni, V. Guanidine hydrochloride- and urea-induced unfolding of Toxoplasma gondii ferredoxin-NADP+ reductase: stabilization of a functionally inactive holo-intermediate (2009), J. Biochem., 145, 721-731.
[Morsy 2008] Morsy, F.; Nakajima, M.; Yoshida, T.; Fujiwara, T.; Sakamoto, T.; Wada, K. Subcellular localization of ferredoxin-NADP+ oxidoreductase in phycobilisome retaining oxygenic photosysnthetic organisms (2008), Photosynth. Res., 95, 73-85.
[Peregrina 2010] Peregrina, J.R.; Sanchez-Azqueta, A.; Herguedas, B.; Martinez-Julvez, M.; Medina, M. Role of specific residues in coenzyme binding, charge-transfer complex formation, and catalysis in Anabaena ferredoxin NADP+-reductase (2010), Biochim. Biophys. Acta, 1797, 1638-1646.
[Mulo 2010] Mulo, P. Chloroplast-targeted ferredoxin-NADP+ oxidoreductase (FNR): Structure, function and location (2010), Biochim. Biophys. Acta, 1807, 927-934.
[Grzyb 2011] Grzyb, J.; Bojko, M.; Waloszek, A.; Strzalka, K. Ferredoxin:NADP+ oxidoreductase as a target of Cd2+ inhibitory action - biochemical studies (2011), Phytochemistry, 72, 14-20.
[Lei 2010] Lei, C.; Rider, S.D.; Wang, C.; Zhang, H.; Tan, X.; Zhu, G. The apicomplexan Cryptosporidium parvum possesses a single mitochondrial-type ferredoxin and ferredoxin:NADP+ reductase system (2010), Protein Sci., 19, 2073-2084.
[Komori 2010b] Komori, H.; Seo, D.; Sakurai, T.; Higuchi, Y. Crystal structure analysis of Bacillus subtilis ferredoxin-NADP+ oxidoreductase and the structural basis for its substrate selectivity (2010), Protein Sci., 19, 2279-2290.
[Takeda 2010] Takeda, K.; Sato, J.; Goto, K.; Fujita, T.; Watanabe, T.; Abo, M.; Yoshimura, E.; Nakagawa, J.; Abe, A.; Kawasaki, S.; Niimura, Y. Escherichia coli ferredoxin-NADP+ reductase and oxygen-insensitive nitroreductase are capable of functioning as ferric reductase and of driving the Fenton reaction (2010), Biometals, 23, 727-737.
[Sato 2011] Sato, J.; Takeda, K.; Nishiyama, R.; Watanabe, T.; Abo, M.; Yoshimura, E.; Nakagawa, J.; Abe, A.; Kawasaki, S.; Niimura, Y. Synechocystis ferredoxin-NADP+ oxidoreductase is capable of functioning as ferric reductase and of driving the Fenton reaction in the absence or presence of free flavin (2011), Biometals, 24, 311-321.
[Yan 2014] Yan, Z.; Nam, Y.W.; Fushinobu, S.; Wakagi, T. Sulfolobus tokodaii ST2133 is characterized as a thioredoxin reductase-like ferredoxin:NADP+ oxidoreductase (2014), Extremophiles, 18, 99-110.
[Bowsher 2011] Bowsher, C.G.; Eyres, L.M.; Gummadova, J.O.; Hothi, P.; McLean, K.J.; Munro, A.W.; Scrutton, N.S.; Hanke, G.T.; Sakakibara, Y.; Hase, T. Identification of N-terminal regions of wheat leaf ferredoxin NADP+ oxidoreductase important for interactions with ferredoxin (2011), Biochemistry, 50, 1778-1787.
[Musumeci 2011] Musumeci, M.A.; Botti, H.; Buschiazzo, A.; Ceccarelli, E.A. Swapping FAD binding motifs between plastidic and bacterial ferredoxin-NADP(H) reductases (2011), Biochemistry, 50, 2111-2122.
[Teimoori 2012] Teimoori, A.; Ahmadian, S.; Madadkar-Sobhani, A. Biochemical characterization of two recombinant ferredoxin reductases from Alcanivorax borkumensis SK2 (2012), Biotechnol. Appl. Biochem., 59, 457-464.
[Catalano-Dupuy 2011] Catalano-Dupuy, D.L.; Musumeci, M.A.; Lopez-Rivero, A.; Ceccarelli, E.A. A highly stable plastidic-type ferredoxin-NADP(H) reductase in the pathogenic bacterium Leptospira interrogans (2011), PLoS ONE, 6, e26736.
[Tondo 2011] Tondo, M.L.; Musumeci, M.A.; Delprato, M.L.; Ceccarelli, E.A.; Orellano, E.G. Structural-functional characterization and physiological significance of ferredoxin-NADP reductase from Xanthomonas axonopodis pv. citri (2011), PLoS ONE, 6, e27124.
[Bortolotti 2014] Bortolotti, A.; Sanchez-Azqueta, A.; Maya, C.M.; Velazquez-Campoy, A.; Hermoso, J.A.; Medina, M.; Cortez, N. The C-terminal extension of bacterial flavodoxin-reductases: involvement in the hydride transfer mechanism from the coenzyme (2014), Biochim. Biophys. Acta, 1837, 33-43.
[Demmer 2015] Demmer, J.K.; Huang, H.; Wang, S.; Demmer, U.; Thauer, R.K.; Ermler, U. Insights into flavin-based electron bifurcation via the NADH-dependent reduced ferredoxin NADP oxidoreductase structure (2015), J. Biol. Chem., 290, 21985-21995 .
[Tewari 2014] Tewari, R.; Satoh, M.; Kado, S.; Mishina, K.; Anma, M.; Enami, K.; Hanaoka, M.; Watanabe, M. Overproduction of stromal ferredoxin NADPH oxidoreductase in H2O2-accumulating Brassica napus leaf protoplasts (2014), Plant Mol. Biol., 86, 627-639 .
[Vorphal 2017] Vorphal, M.A.; Bruna, C.; Wandersleben, T.; Dagnino-Leone, J.; Lobos-Gonzalez, F.; Uribe, E.; Martinez-Oyanedel, J.; Bunster, M. Molecular and functional characterization of ferredoxin NADP(H) oxidoreductase from Gracilaria chilensis and its complex with ferredoxin (2017), Biol. Res., 50, 39 .
[Nguyen 2017] Nguyen, D.M.N.; Schut, G.J.; Zadvornyy, O.A.; Tokmina-Lukaszewska, M.; Poudel, S.; Lipscomb, G.L.; Adams, L.A.; Dinsmore, J.T.; Nixon, W.J.; Boyd, E.S.; Bothner, B.; Peters, J.W.; Adams, M.W.W. Two functionally distinct NADP+-dependent ferredoxin oxidoreductases maintain the primary redox balance of Pyrococcus furiosus (2017), J. Biol. Chem., 292, 14603-14616 .
[Martinez-Julvez 2018] Martinez-Julvez, M.; Goñi, G.; Perez-Amigot, D.; Laplaza, R.; Ionescu, I.; Petrocelli, S.; Tondo, M.; Sancho, J.; Orellano, E.; Medina, M. Identification of inhibitors targeting ferredoxin-NADP+ reductase from the Xanthomonas citri subsp. citri phytopathogenic bacteria (2018), Molecules, 23, E19 .
[Seo 2018] Seo, D.; Asano, T. C-terminal residues of ferredoxin-NAD(P)+ reductase from Chlorobaculum tepidum are responsible for reaction dynamics in the hydride transfer and redox equilibria with NADP+/NADPH (2018), Photosynth. Res., 136, 275-290 .
[Koskela 2018] Koskela, M.M.; Dahlstroem, K.M.; Goni, G.; Lehtimaeki, N.; Nurmi, M.; Velazquez-Campoy, A.; Hanke, G.; Boelter, B.; Salminen, T.A.; Medina, M.; Mulo, P. Arabidopsis FNRL protein is an NADPH-dependent chloroplast oxidoreductase resembling bacterial ferredoxin-NADP+ reductases (2018), Physiol. Plant., 162, 177-190 .
[Seo 2014] Seo, D.; Asano, T.; Komori, H.; Sakurai, T. Role of the C-terminal extension stacked on the re-face of the isoalloxazine ring moiety of the flavin adenine dinucleotide prosthetic group in ferredoxin-NADP+ oxidoreductase from Bacillus subtilis (2014), Plant Physiol. Biochem., 81, 143-148 .
[Terauchi 2009] Terauchi, A.M.; Lu, S.-F.; Zaffagnini, M.; Tappa, S.; Hirasawa, M.; Tripathy, J.N.; Knaff, D.B.; Farmer, P.J.; Lemaire, S.D.; Hase, T.; Merchant, S.S. Pattern of expression and substrate specificity of chloroplast ferredoxins from Chlamydomonas reinhardtii (2009), J. Biol. Chem., 284, 25867-25878 .
[Ittarat 2021] Ittarat, W.; Sato, T.; Kitashima, M.; Sakurai, H.; Inoue, K.; Seo, D. Rubredoxin from the green sulfur bacterium Chlorobaculum tepidum donates a redox equivalent to the flavodiiron protein in an NAD(P)H dependent manner via ferredoxin-NAD(P)+ oxidoreductase (2021), Arch. Microbiol., 203, 799-808 .
[Nemeikaite-Ceniene 2020] Nemeikaite-Ceniene, A.; Sarlauskas, J.; Miseviciene, L.; Maroziene, A.; Jonusiene, V.; Lesanavicius, M.; Cenas, N. Aerobic cytotoxicity of aromatic N-oxides the role of NAD(P)H quinone oxidoreductase (NQO1) (2020), Int. J. Mol. Sci., 21, 8754 .
[Perez-Amigot 2019] Perez-Amigot, D.; Taleb, V.; Boneta, S.; Anoz-Carbonell, E.; Sebastian, M.; Velazquez-Campoy, A.; Polo, V.; Martinez-Julvez, M.; Medina, M. Towards the competent conformation for catalysis in the ferredoxin-NADP+ reductase from the Brucella ovis pathogen (2019), Biochim. Biophys. Acta, 1860, 148058.